# RRP1B (ribosomal RNA processing 1B)

Organism: Homo sapiens
Source: CollecTRI2
Regulator class: transcription cofactor
Content: signed links from curated resources and from text mining of abstracts (ExTRI2); counts in brackets are statements of an increase or a decrease

Repressed targets (1):
- CLDN1 (claudin 1): ExTRI2; PMID 31717460

Targets with no sign in the literature, given a positive sign by the database's default rules (2):
- SIPA1 (signal-induced proliferation-associated 1): ExTRI2; PMID 19825179
- AREG (amphiregulin): ExTRI2; PMID 35732465
